MAP3K1
Organism: Homo sapiens
Modification: phosphorylation
Protein name: Mitogen-activated protein kinase kinase kinase 1

Substrates and sites (the sources may list a subunit or partner of the modifying enzyme):
1. ETS2: Thr72 [KEA; PMID 11027273, 12095911, 12511603]
2. FADD: Ser194 [HPRD, KEA, PhosphoSite, SIGNOR, phosphoELM; PMID 10640736, 11034606, 15001534, 16061179]
3. MAFA: Ser14 [HPRD, PhosphoSite]; Ser65 [HPRD, PhosphoSite]
4. MAP2K1: Ser218 [NCI-PID, SIGNOR; PMID 12048245, 8131746]; Ser222 [NCI-PID, SIGNOR; PMID 12048245, 8131746]; Thr292 [KEA; PMID 8019005]
5. MAP2K3: Ser218 [KEA, NCI-PID; PMID 11971971, 17143273, 9639556]; Thr222 [KEA, NCI-PID; PMID 7839144, 17143273, 9639556]
6. MAP2K4: Ser257 [KEA, NCI-PID, Reactome, dbPTM; PMID 17276500, 10400627, 10521444, 7600582, 7992057, 8910292, 9305638, 9487126, 9889102, 9891069, 19369195]; Thr261 [NCI-PID, Reactome, SIGNOR, dbPTM; PMID 10400627, 10521444, 7600582, 7992057, 8910292, 9305638, 9487126, 9712898, 9889102, 9891069]
7. MAP2K6: Ser207 [NCI-PID, dbPTM; PMID 17143273, 9639556, 16728640, 19369195]; Thr211 [NCI-PID, SIGNOR, dbPTM; PMID 17143273, 9639556, 9712898, 16728640]
8. MAP2K7: Ser271 [KEA, PhosphoSite, Reactome, SIGNOR, phosphoELM; PMID 9312068]; Thr275 [KEA, PhosphoSite, Reactome, SIGNOR, phosphoELM; PMID 9312068]
9. MAP3K1: Thr1400 [KEA, Reactome; PMID 9065412]; Thr1412 [KEA, Reactome; PMID 9065412]
10. MAP3K11: Thr277 [KEA; PMID 11053428]; Ser281 [KEA; PMID 11053428]
11. MAPK3: Thr202 [KEA; PMID 15315965]; Tyr204 [KEA; PMID 15315965]
12. NOTCH1: Thr2511 [PhosphoSite]
13. STAT3: Ser727 [REACH, RLIMS-P, SIGNOR; PMID 11278353, 17563747, 29605530]